MNXR197526: R06544

Reaction: (E)-4-coumaroyl-CoA + Cyanidin 3-O-glucoside = Cyanidin 3-O-(6-O-p-coumaroyl)glucoside + CoA
Mass and charge balanced.
Compounds:
- (E)-4-coumaroyl-CoA (MNXM1363816; chebi:85008), C30H38N7O18P3S, charge -4, SMILES CC(C)(COP(=O)([O-])OP(=O)([O-])OC[C@H]1O[C@@H](N2C=NC3=C2N=CN=C3N)[C@H](O)[C@@H]1OP(=O)([O-])[O-])[C@@H](O)C(=O)NCCC(=O)NCCSC(=O)/C=C/C1=CC=C(O)C=C1
- Cyanidin 3-O-glucoside (MNXM1371016; seedM:cpd05511), C21H20O11, charge 0, SMILES O=C1C=C(O)C=C2OC(C3=CC=C(O)C(O)=C3)=C(O[C@@H]3O[C@H](CO)[C@@H](O)[C@H](O)[C@H]3O)C=C12
- Cyanidin 3-O-(6-O-p-coumaroyl)glucoside (MNXM1368588; seedM:cpd08878), C30H26O13, charge 0, SMILES O=C(/C=C/C1=CC=C(O)C=C1)OC[C@H]1O[C@@H](OC2=C(C3=CC=C(O)C(O)=C3)OC3=CC(O)=CC(=O)C3=C2)[C@H](O)[C@@H](O)[C@@H]1O
- CoA (MNXM727276; chebi:57287), C21H32N7O16P3S, charge -4, SMILES CC(C)(COP(=O)([O-])OP(=O)([O-])OC[C@H]1O[C@@H](N2C=NC3=C2N=CN=C3N)[C@H](O)[C@@H]1OP(=O)([O-])[O-])[C@@H](O)C(=O)NCCC(=O)NCCS
EC numbers: 2.3.1.-; 2.3.1.215 (anthocyanidin 3-O-glucoside 6''-O-acyltransferase)

The same reaction in each source database:
- ModelSEED rxn07111 (R06544; 4-hydroxycinnamoyl-CoA:cyanidin-3-O-glucoside 6''-O-acyltransferase): 4-Coumaroyl-CoA + Cyanidin 3-O-glucoside = CoA + Cyanidin 3-O-(6-O-p-coumaroyl)glucoside
- ModelSEED rxn24686 (RXN-8204.c): 4-Coumaroyl-CoA + Cyanidin 3-O-glucoside = CoA + cyanidin 3-(p-coumaroyl)-glucoside
